Compound: 6beta,19-Epoxypregn-4-ene-3,20-dione
KEGG compound C15130

[Properties]
  Formula: C21H28O3
  Exact mass: 328.2038
  Mol weight: 328.4452

[Cross-references]
  PubChem: 17396127
  ChEBI: 79648
  NIKKAJI: J662.262C
